One subsystem of Kluyveromyces_marxianus-GEM, a genome-scale metabolic model of Kluyveromyces marxianus: 17 reactions and 28 genes.

- 1,2-diacyl-sn-glycerol + phospholipid → lysophospholipid + triglyceride in the mitochondrion. Phospholipid:1,2-diacyl-sn-glycerol O-acyltransferase (EC 2.3.1.158), encoded by LRO1. KEGG R05333.
- 1,2-diacyl-sn-glycerol + phospholipid → lysophospholipid + triglyceride in the endoplasmic Reticulum. Phospholipid:1,2-diacyl-sn-glycerol O-acyltransferase (EC 2.3.1.158), encoded by LRO1. KEGG R05333.
- glycerol + NAD ⇌ D-glyceraldehyde + H+ + NADH in the cytoplasm. Glycerol:NAD+ oxidoreductase (EC 1.1.1.21, 1.1.1.72), encoded by ARA1 or XYL1 or YPR1 or YPR1. KEGG R01036.
- D-glyceraldehyde + H+ + NADPH → glycerol + NADP(+) in the cytoplasm. Glycerol:NADP+ oxidoreductase (EC 1.1.1.2, 1.1.1.21, 1.1.1.72), encoded by ADH1 or ADH2 or ADH3 or ADH4 or ADH6 or GRE2. KEGG R01041.
- ATP + glycerol → ADP + glycerol 3-phosphate + H+ in the cytoplasm. ATP:glycerol 3-phosphotransferase (EC 2.7.1.30), encoded by GUT1. KEGG R00847.
- glycerol 3-phosphate + H2O → glycerol + phosphate in the cytoplasm. sn-glycerol-3-phosphate phosphohydrolase (EC 3.1.3.21), encoded by RHR2. KEGG R00841.
- glycerol + NAD ⇌ glycerone + H+ + NADH in the cytoplasm. glycerol:NAD+ 2-oxidoreductase (EC 1.1.1.6), encoded by YPR1 or YPR1. KEGG R01034.
- ATP + glycerone → ADP + dihydroxyacetone phosphate + H+ in the cytoplasm. ATP:glycerone phosphotransferase (EC 2.7.1.29), encoded by DAK1. KEGG R01011.
- acyl-CoA + glycerol 3-phosphate → 1-acyl-sn-glycerol 3-phosphate + CoA in the cytoplasm. acyl-CoA:sn-glycerol-3-phosphate 1-O-acyltransferase (EC 2.3.1.15), encoded by GPT2 or SCT1. KEGG R00851.
- 1-acyl-sn-glycerol 3-phosphate + acyl-CoA → CoA + phosphatidate in the cytoplasm. acyl-CoA:1-acyl-sn-glycerol-3-phosphate 2-O-acyltransferase (EC 2.3.1.51), encoded by ALE1 or SLC1 or TGL4. KEGG R02241.
- H2O + phosphatidate → 1,2-diacyl-sn-glycerol + phosphate in the cytoplasm. 1,2-Diacyl-sn-glycerol 3-phosphate phosphohydrolase (EC 3.1.3.4), encoded by DPP1. KEGG R02239.
- 1,2-diacyl-sn-glycerol + phospholipid → lysophospholipid + triglyceride in the cytoplasm. Phospholipid:1,2-diacyl-sn-glycerol O-acyltransferase (EC 2.3.1.158), encoded by LRO1. KEGG R05333.
- H2O + triglyceride → 1,2-diacyl-sn-glycerol + fatty acid in the cytoplasm. Triacylglycerol acylhydrolase (EC 3.1.1.3), encoded by ATG15 or KLMA_60413 or KLMA_60415 or KLMA_60426 or LDH1 or TGL2 or TGL3 or TGL4. KEGG R02250.
- 1,2-diacyl-sn-glycerol + acyl-CoA → CoA + triglyceride in the cytoplasm. acyl-CoA:1,2-diacyl-sn-glycerol O-acyltransferase (EC 2.3.1.20), encoded by DGA1. KEGG R02251.
- 1,2-diacyl-sn-glycerol + H2O → 1-acylglycerol + fatty acid in the cytoplasm. 1,2-diacyl-sn-glycerol acylhydrolase (EC 3.1.1.3), encoded by ATG15 or KLMA_60413 or KLMA_60415 or KLMA_60426 or LDH1 or TGL2 or TGL3 or TGL4. KEGG R02687.
- 1-acylglycerol + H2O → fatty acid + glycerol in the cytoplasm. 1-acylglycerol acylhydrolase (EC 3.1.1.23), encoded by YJU3. KEGG R01351.
- 1-acylglycerol + acyl-CoA → 1,2-diacyl-sn-glycerol + CoA in the cytoplasm. Acyl-CoA:2-acylglycerol O-acyltransferase (EC 2.3.1.22), encoded by DGA1. KEGG R03755.

Genes: ARA1, XYL1, YPR1, LRO1, RHR2, GUT1, GPT2, SCT1, DAK1, ADH1, ADH2, ADH3, ADH4, ADH6, GRE2, YJU3, DPP1, ALE1, SLC1, TGL4, ATG15, KLMA_60413, KLMA_60415, KLMA_60426, LDH1, TGL2, TGL3, DGA1

Subsystem: Glycerolipid metabolism